MNXR135453: reaction in the MetaNetX namespace

Reaction: aldehydo-D-galactose (MNXM162496) = H2O (WATER)
Not balanced or not checked.
Compounds:
- aldehydo-D-galactose (MNXM162496; chebi:17118), C6H12O6, charge 0, SMILES O=C[C@H](O)[C@@H](O)[C@@H](O)[C@H](O)CO
- H2O (WATER; mnx:WATER), H2O, charge 0, SMILES [H]O[H]

The same reaction in each source database:
- ModelSEED rxn07011: H2O = Galactose
